Regulated entity: MXI1
Type: protein
Organism: Homo sapiens
Identifier: P50539
Protein name: Max-interacting protein 1

Curated causal relations that act on it:
MAX (Protein max) up-regulates the activity of MXI1 by binding.
  Evidence (PMID 7954804; Homo sapiens; 2): The role MAX plays in transcription is thought to be primarily as a cofactor for DNA binding. In this capacity, however, it appears to be essential for most, if not all, the known biological activities of MYC. MAX also functions as a cofactor for DNA binding for a group of bHLHZip proteins related to MYC, including MNT, MXD1-4 (formerly Mad1, Mxi1, Mad3 and Mad4), and MGA. Like MYC, these proteins do not homodimerize and appear to be incapable of binding DNA on their own, but when bound to MAX, they recognize E-box sequences.

SMC3 (Structural maintenance of chromosomes protein 3) down-regulates the activity of MXI1 by binding.
  Evidence (PMID 9528857; Chlorocebus aethiops, CV-1 cell; 2): We identified a novel ZIP-containing protein, Mmip1 (Mad member interacting protein 1) that strongly dimerizes with all four Mad members, but not with c-myc. Mmip1 can inhibit DNA binding by Max-Mad heterodimers and, in vivo, can reverse the suppressive e ects of Mad proteins on c-myc functions.

RPS6KB1 (Ribosomal protein S6 kinase beta-1) down-regulates the activity of MXI1 by phosphorylation at Ser160 (MERIRMDsIGSTISS).
  Evidence (PMID 29507620; Homo sapiens): Phosphorylation of Mxi1 by S6K1 at S160 site promotes its binding to beta-Trcp and ubiquitin mediated degradation. The above findings demonstrate that S6K1 and beta-Trcp negatively regulates the stability of Mxi1 through ubiquitin proteasome pathway.